Clec4f (MGI:MGI:1859834)
GO-CAM causal activity model. Organism: Mus musculus.

Annotated activities:
- Clec4f has galactose binding [direct assay: PMID 23762286]
- Clec4f has glycolipid binding [direct assay: PMID 23762286]
- Clec4f acts causally upstream of or within NK T cell activation (occurs in liver) [mutant phenotype: PMID 23762286]
Other statements:
- Clec4f (located in plasma membrane (part of liver sinusoid; part of Kupffer cell)) [direct assay: PMID 23762286]